MNXR147829: UDPgalactose:beta-D-galactosyl-1,4-N-acetyl-D-glucosaminide alpha-1,3-galactosyltransferase

Reaction: UDP (MNXM1102128) + alpha-D-Galactosyl-1,3-beta-D-galactosyl-1,4-N-acetyl-D- glucosaminyl-R (MNXM729475) = UDP-alpha-D-galactose (MNXM1104754) + beta-D-Galactosyl-1,4-N-acetyl-D-glucosaminyl-R (MNXM730688)
Not balanced or not checked.
Compounds:
- UDP (MNXM1102128; chebi:58223), C9H11N2O12P2, charge -3, SMILES O=C1C=CN([C@@H]2O[C@H](COP(=O)([O-])OP(=O)([O-])[O-])[C@@H](O)[C@H]2O)C(=O)N1
- alpha-D-Galactosyl-1,3-beta-D-galactosyl-1,4-N-acetyl-D- glucosaminyl-R (MNXM729475; seedM:cpd02950), C20H34NO16*, charge 0, SMILES [*]O[C@@H]1O[C@H](CO)[C@@H](O[C@@H]2O[C@H](CO)[C@H](O)[C@H](O[C@H]3O[C@H](CO)[C@H](O)[C@H](O)[C@H]3O)[C@H]2O)[C@H](O)[C@H]1NC(C)=O
- UDP-alpha-D-galactose (MNXM1104754; chebi:66914), C15H22N2O17P2, charge -2, SMILES O=C1C=CN([C@@H]2O[C@H](COP(=O)([O-])OP(=O)([O-])O[C@H]3O[C@H](CO)[C@H](O)[C@H](O)[C@H]3O)[C@@H](O)[C@H]2O)C(=O)N1
- beta-D-Galactosyl-1,4-N-acetyl-D-glucosaminyl-R (MNXM730688; seedM:cpd11729), C14H24NO11*, charge 0, SMILES [*]O[C@@H]1O[C@H](CO)[C@@H](O[C@@H]2O[C@H](CO)[C@H](O)[C@H](O)[C@H]2O)[C@H](O)[C@H]1NC(C)=O
EC numbers: 2.4.1.87 (N-acetyllactosaminide 3-alpha-galactosyltransferase)

The same reaction in each source database:
- ModelSEED rxn06244 (UDPgalactose:beta-D-galactosyl-1,4-N-acetyl-D-glucosaminide alpha-1,3-galactosyltransferase; R02791; UDP-alpha-D-galactose:beta-D-galactosyl-(1->4)-beta-N-acetyl-D-glucosaminyl-R 3-alpha-D-galactosyltransferase; UDPgalactose:beta-D-galactosyl-1,4-N-acetyl-D-glucosaminide; alpha-1,3-galactosyltransferase): UDP-galactose + beta-D-Galactosyl-1,4-N-acetyl-D-glucosaminyl-R = UDP + alpha-D-Galactosyl-1,3-beta-D-galactosyl-1,4-N-acetyl-D- glucosaminyl-R
